Probable palmitoyltransferase ZDHHC11 (gene ZDHHC11, UniProt Q9H8X9, HMDBP12011, locus 5p15.33); also called Zinc finger DHHC domain-containing protein 11, Zinc finger protein 399, DHHC-11

Organism: Homo sapiens
EC: 2.3.1.225
Domains: zf-DHHC (PF01529)

Reactions:
Palmityl-CoA +protein-cysteine = S-palmitoyl protein+ Coenzyme A + protein-cysteine = S-palmitoyl protein (experimental data)

Associated metabolites:
Palmityl-CoA; Coenzyme A

Gene Ontology:
Cellular component: integral to membrane
Molecular function: metal ion binding; zinc ion binding; transferase activity, transferring acyl groups